MNXR163032: reaction in the MetaNetX namespace

Reaction: Propanoyl-ACP + 5 carboxyacetyl-[acyl-carrier protein] + 10 NADPH = Tridecanoyl-ACP + 5 CO2 + 10 NADP(+) + 5 acyl carrier protein
Not balanced or not checked.
Compounds:
- Propanoyl-ACP (MNXM1094048; biggM:propacp)
- carboxyacetyl-[acyl-carrier protein] (MNXM731937; chebi:17330), C3H3O3S*, charge 0, SMILES [*]SC(=O)CC(=O)O
- NADPH (MNXM738702; chebi:57783), C21H26N7O17P3, charge -4, SMILES NC(=O)C1=CN([C@@H]2O[C@H](COP(=O)([O-])OP(=O)([O-])OC[C@H]3O[C@@H](N4C=NC5=C4N=CN=C5N)[C@H](OP(=O)([O-])[O-])[C@@H]3O)[C@@H](O)[C@H]2O)C=CC1
- Tridecanoyl-ACP (MNXM1094306; biggM:triacp)
- CO2 (MNXM13; chebi:16526), CO2, charge 0, SMILES O=C=O
- NADP(+) (MNXM5; chebi:58349), C21H25N7O17P3, charge -3, SMILES NC(=O)C1=CC=C[N+]([C@@H]2O[C@H](COP(=O)([O-])OP(=O)([O-])OC[C@H]3O[C@@H](N4C=NC5=C4N=CN=C5N)[C@H](OP(=O)([O-])[O-])[C@@H]3O)[C@@H](O)[C@H]2O)=C1
- acyl carrier protein (named as in the source reaction)

The same reaction in each source database:
- BiGG TRIACP: 5 Acyl carrier protein + 5 CO2 CO2 + 10 Nicotinamide adenine dinucleotide phosphate + Tridecanoyl-ACP = 5 Malonyl-[acyl-carrier protein] + 10 Nicotinamide adenine dinucleotide phosphate - reduced + Propanoyl-ACP
